Drug: Gedocarnil (INN)
KEGG drug D07319

[Properties]
Formula: C23H21ClN2O4
Exact mass: 424.1190
Mol weight: 424.87

[Efficacy]
Antianxiety

[Interactions]
Drug interaction

[Classification]
Anatomical Therapeutic Chemical (ATC) classification > N NERVOUS SYSTEM > N05 PSYCHOLEPTICS > N05B ANXIOLYTICS > N05BX Other anxiolytics > N05BX02 Gedocarnil

[Comment]
ATC code: N05BX02

[Cross-references]
CAS: 109623-97-4
PubChem: 51091656
LigandBox: D07319
